CPT2, carnitine palmitoyltransferase 2 (Macaca mulatta)
=======================================================

Lipid-related gene in the LIPID MAPS Proteome Database (LMP013943). Gene ID 714150. UniProt F6SJN6.

Alternate names: carnitine O-palmitoyltransferase 2, mitochondrial; carnitine palmitoyltransferase II;
Map Location: chromosome:1
Similarity: Belongs to the carnitine/choline acetyltransferase family.
KEGG pathways: Fatty acid degradation; Fatty acid metabolism; PPAR signaling pathway
GO function: transferase activity, transferring acyl groups (IEA)
GO component: mitochondrion (IEA); nucleolus (IEA)
Domains: Acyltransferase ChoActase/COT/CPT